# CASKIN1
Organism: Homo sapiens

Complexes listed under this subunit:
- CASKIN1 x2 [PDB; PDB:3sei, PDB:3sen]